Organism: Verminephrobacter eiseniae (strain EF01-2)

Member: L-rhamnose mutarotase, gene rhaM (Veis_2123), UniProt A1WJR4, EC 5.1.3.32
  alpha-L-rhamnose = beta-L-rhamnose [RHEA:25584]
  Location: Cytoplasm
  Evidence for the pathway: by sequence model

Pathway: L-rhamnose metabolism (carbohydrate metabolism) in Verminephrobacter eiseniae (strain EF01-2).
